TRNA-queuosine biosynthesis in Legionella pneumophila (strain Paris)

Class: tRNA modification

Member: S-adenosylmethionine:tRNA ribosyltransferase-isomerase, gene queA (lpp1985), UniProt Q5X3P9, EC 2.4.99.17
  7-aminomethyl-7-carbaguanosine(34) in tRNA + S-adenosyl-L-methionine = epoxyqueuosine(34) in tRNA + adenine + L-methionine + 2 H(+) [RHEA:32155]
  Location: Cytoplasm
  Evidence for the pathway: by sequence model
Member: NADPH-dependent 7-cyano-7-deazaguanine reductase, gene queF (lpp0670), UniProt Q5X7D5, EC 1.7.1.13
  7-aminomethyl-7-carbaguanine + 2 NADP(+) = 7-cyano-7-carbaguanine + 2 NADPH + 3 H(+) [RHEA:13409]
  Location: Cytoplasm
  Evidence for the pathway: by sequence model
